A compound

[Properties]
- Formula: C6H11N5
- Exact mass: 153.1014
- Mol weight: 153.19

[Pathways]
- Histamine H2/H3 receptor agonists/antagonists (map07227)

Name of this compound: N-Guanylhistamine
KEGG compound C07454

[Cross-references]
- CAS: 18431-51-1
- PubChem: 9657
- NIKKAJI: J161.436C
